Pathway figure: Flagellar motility is a key bacterial determinant for phagocytic susceptibility of Pseudomonas aeruginosa by both murine and human phagocytes, with motile bacteria phagocytosed ∼100-fold more efficiently than nonmotile bacteria (top)
Paper: Mechanisms of phagocytosis and host clearance of Pseudomonas aeruginosa. Rustin R. Lovewell, et al. Am J Physiol Lung Cell Mol Physiol. 2014 Apr 1;306(7):L591-L603. PMC4116407, Fig. 1
Possible Homo sapiens genes, matched automatically to the figure's text: RHOA, CDC42, AKT2, PIK3CB, PIK3R6, PIK3CG, PIK3CA, PIK3R3, PIK3R4, AKT1, PIK3R5, AKT3, PIK3CD

Caption: Flagellar motility is a key bacterial determinant for phagocytic susceptibility of Pseudomonas aeruginosa by both murine and human phagocytes, with motile bacteria phagocytosed ∼100-fold more efficiently than nonmotile bacteria (top). Although the cell surface phagocytic receptor(s) for P. aeruginosa require further elucidation, independent reports indicate that bacterial engulfment is actin dependent and controlled by the PI3K/Akt signaling pathway. P. aeruginosa has also been proposed to invade epithelial cells (bottom), particularly on the basolateral surfaces of these cells, through alterations in cell polarity and in breaches in the monolayer. Proposed mechanisms include invasion via cell surface lipid rafts in conjunction with the caveolin-2 protein, and via heparin sulfate proteoglycans (HSPGs). The HSPG-mediated pathway is subsequently dependent on intracellular PI3K/Akt activity, and RhoA and/or Cdc42 activation. The relationship between the HSPG and lipid raft-mediated pathways is currently unclear.
